EC 5.6.1.7: chaperonin ATPase (BRENDA) (part 8 of 9)

Temperature range:
- 25-60 °C (approx. 50% of maximal activity at 30°C, approx. 90% of maximal activity at 55°C, almost no activity at 60°C); Escherichia coli [Melkani 2003]
- 25-64 °C (ATPase activity gradually increases between 25°C and 52°C, strong decrease above); Escherichia coli [Mendoza 1996]
- 25-70 °C (approx. 15% of maximal activity at 40°C, approx. 20% of maximal activity at 68°C); Escherichia coli [George 2004]
- 25-70 °C (approx. 20% of maximal activity at 40°C and 70°C, respectively); Rhizobium leguminosarum [George 2004]
- 25-70 °C (approx. 20% of maximal activity at 40°C, approx. 20% of maximal activity at 68°C); Rhizobium leguminosarum [George 2004]
- 25-70 °C (approx. 60% of maximal activity at 40°C, approx. 20% of maximal activity at 68°C); Rhizobium leguminosarum [George 2004]
- 25-80 °C (His6-tagged chaperonin Cpn60); Bacillus sp. (in: Bacteria) [Teshima 2000]
- 30-65 °C (activity range, profile overview); Mycoplasma gallisepticum [Tan 2015]
- 30-65 °C (approx. 65% of maximal activity at 30°C, approx. 15% of maximal activity at 65°C); Methanococcus maripaludis [Kusmierczyk 2003a]
- 35-85 °C (CTT complex, approx. 50% of maximal activity at 70°C, approx. 80% of maximal activity at 75°C, in the presence of 2.9 N KCl); Haloferax volcanii [Large 2002]
- 4-37 °C (and above, the release/reactivation of rhodanese from/by GroEL is minimal at 4°C, but is optimal between 22°C and 37°C); Escherichia coli [Melkani 2012]
- 40-70 °C (0.15 mM released phosphate at 40°C, 0.35 mM released phosphate at 70°C); Thermoplasma acidophilum [Hirai 2008]
- 40-90 °C (approx. 15% of maximal activity at 40°C); Thermococcus sp. [Yoshida 2002]
- 40-90 °C (approx. 40% of maximal activity at 40°C, approx. 10% of maximal activity at 90°C); Thermococcus sp. [Yoshida 2002]
- 40-98 °C; Pyrococcus furiosus [Chen 2007]
- 60-90 °C (no or very little activity below 40°C); Thermus thermophilus [Taguchi H.; Konishi 1991]
- 70-90 °C (70°C: about 55% of maximal activity (CPnalpha), about 60% of maximal activity (CPNalphabeta)); Thermococcus sp. JCM 11816 [Sahlan 2009]

pI:
- 5 (predicted pI-value); Pyrococcus furiosus [Chen 2007]
- 5.38 (sequence calculation); Mycoplasma gallisepticum [Tan 2015]
- 7.1 (deduced from nucleotide sequence); Ochlerotatus triseriatus [Blitvich 2001]

pH stability:
- 2 (dissociation below); Saccharolobus solfataricus [Knapp 1994]

Thermal stability:
- while complexed to heat inactivated lysozyme, Pf Cpn shows enhanced thermostability; Pyrococcus furiosus [Luo 2009]
- 100 °C (3 h, 20% loss of activity); Pyrococcus furiosus [Luo 2009]
- 105 °C (t1/2: 141 min); Pyrococcus furiosus [Luo 2009]
- 110 °C (t1/2: 82 min); Pyrococcus furiosus [Luo 2009]
- 35 °C (half-life at 70°C, 30 min, less than 5% activity retained after 90 min); Escherichia coli [Cross 1996]
- 43 °C (GroEL interacts strongly with the enzyme rhodanese undergoing thermal unfolding at 43°C. The enzyme forms a binary complex. Active rhodanese (82%) could be recovered by releasing the enzyme from GroEL after the addition of several components, e.g. ATP and the co-chaperonin GroES. The inability to recover active enzyme at 43°C from the GroELrhodanese complex is not due to the disruption of the complex or aggregation of rhodanese, but rather to the partial loss of its ATPase activity and/or to the inability of rhodanese to be released from GroEL due to a conformational change); Escherichia coli [Melkani 2005]
- 55 °C (coagulation above 55°C); Amoeba proteus [Jung 2001]
- 55 °C (presence of 4 M urea, dissociation); Saccharolobus solfataricus [Knapp 1994]
- 60 °C (significant loss of activity); Methanococcus maripaludis [Kusmierczyk 2003a]
- 70 °C (complete loss of activity); Methanococcus maripaludis [Kusmierczyk 2003a]
- 70 °C (half-life of 90 min); Acetivibrio thermocellus [Cross 1996]
- 75 °C (no loss of activity after 30 min); Haloferax volcanii [Large 2002]
- 80 °C (50% loss of activity after 88 min); Thermococcus sp. [Yoshida 2002]
- 80 °C (approx. 60% loss of activity after 90 min); Thermococcus sp. [Yoshida 2002]
- 80-95 °C (dissociation of alpha16mer into ATPase inactive monomers); Thermococcus sp. [Yoshida 2002]
- 80-95 °C (dissociation of beta16mer into ATPase inactive monomers); Thermococcus sp. [Yoshida 2002]
- 85 °C (50% loss of activity after 27 min); Thermococcus sp. [Yoshida 2002]
- 85 °C (50% loss of activity after 42 min); Thermococcus sp. [Yoshida 2002]
- 90 °C (50% loss of activity after 19 min); Thermococcus sp. [Yoshida 2002]
- 90 °C (50% loss of activity after 6 min); Thermococcus sp. [Yoshida 2002]
- 90 °C (half-life of ATPase activity of Cpnalpha: 9.6 min, half-life of ATPase activity of Cpnalphabeta: 6 min); Thermococcus sp. JCM 11816 [Sahlan 2009]
- 90 °C (t1/2 of ATPase activity of Cpnbeta: 24.8 min); Thermococcus sp. [Sahlan 2009]
- 95 °C (50% loss of activity after 1 min); Thermococcus sp. [Yoshida 2002]
- 95 °C (50% loss of activity after 5 min); Thermococcus sp. [Yoshida 2002]
- 95 °C (the oligomer of Cpnalphabeta is dissociated completely after 15 min incubation); Thermococcus sp. [Sahlan 2009]
- 95 °C (the oligomers of Cpnalpha and Cpnalphabeta are dissociated completely after 15 min incubation); Thermococcus sp. JCM 11816 [Sahlan 2009]

Stability:
- GroEL is rather insensitive to oxidants produced endogenously during metabolism, such as nitric oxide or hydrogen peroxide, but is efficiently modified and inactivated by reactive species generated by phagocytes, such as peroxynitrite and hypochlorous acid (HOCl). HOCl inactivates through the oxidation of methionine to methionine sulfoxide. In addition to the oxidation of methionine, HOCl causes the conversion of cysteine to cysteic acid and this product may account for the remainder of inactivated GroEL not recoverable through MsrB/A. HOCl produces only negligible yields of 3-chlorotyrosine. The high sensitivity of GroEL toward HOCl and ONOO suggests that this protein may be a target for bacterial killing by phagocytes; Escherichia coli [Khor 2004]
- protein substrate binding stabilized the hexadecamer of Pf Cpn in 3 M Gdn-HCl guanidine hydrochloride; Pyrococcus furiosus [Luo 2009]
- the combination of (NH4)2SO4 and MgCl2 in low concentration enhances both structural stability and functional efficiency of the enzyme. There is a significant improvement in the thermal aggregation of the enzyme at high temperature as it undergoes aggregation after 65°C in presence of a buffer containing (NH4)2SO4/MgCl2; Escherichia coli [Puri 2019]
- the enzyme complex is resistant to denaturing agents at room temperature and only pH values lower than 2 lead to dissociation; Saccharolobus solfataricus [Knapp 1994]

Storage:
- 22°C, stable for several days in presence of up to 8 M urea; Saccharolobus solfataricus [Knapp 1994]

Organic solvents:
- Ethanol (homo-oligomeric complexes of recombinant alpha and beta subunits dissociate into monomers in the presence of 15% ethanol); Sulfolobus sp. [Yoshida 1998]
- guanidine hydrochloride (protein substrate binding stabilized the hexadecamer of Pf Cpn in 3 M Gdn-HCl guanidine hydrochloride); Pyrococcus furiosus [Luo 2009]

Crystal structure:
- 2-dimensional crystals of the beta subunits of the chaperonin TF55 from Sulfolobus shibatae reconstituted into oligomers in the absence of alpha subunits. The subunits form rings with 9-fold rotational symmetry which arrange themselves in a trigonal lattice; Saccharolobus shibatae [Koeck 1998]
- AMP-PNP-bound enzyme form, vapor batch crystallization method, using 20 mM MgCl2, 100 mM HEPES-NaOH (pH 7.5), and 22% (w/v) polyacrylic acid 5100. ADP-bound enzyme form, vapor batch crystallization method, using 200 mM NH4Cl, 10 mM MgCl2, 50 mM HEPES sodium (pH 7.0), 5% (w/v) polyethylene glycol PEG 8000, and 3% (w/v) 1,8-diaminooctane; Carboxydothermus hydrogenoformans [An 2016]
- analysis of crystal structures of the GroE chaperonin from Escherichia coli in the open, ATP-bound, PDB ID 1KP8, and closed, PDB ID 1AON, states; Escherichia coli [Dalton 2015]
- analysis of the X-ray crystal structures of GroEL and GroEL-GroES complexes in absence or presence of ATP, PDB IDs 1OEL and 1SVT, and of enzyme mutant E461K interface, PDB ID 2EU1; Escherichia coli [Saibil 2013]
- atomic force microscope imaging of enzyme without any preparation technique. Evidence for the presence of two distinct structures of the complex, which probably correspond to the open and closed conformations. Enzyme exists in solution as both single-ring and double-ring complexes; Saccharolobus solfataricus [Valle 2001]
- crystal structure of the native GroEL-GroES-ADP homolog with substrate proteins in the cis-cavity, at 2.8 A resolution. Twenty-four in vivo substrate proteins within the cis-cavity are identified from the crystals; Thermus thermophilus [Shimamura 2004]
- crystals of GroELE461K are grown at 4°C in hanging-drop vapour-diffusion experiments. The crystal structure of the mutant chaperonin GroELE461K is determined at 3.3 A and compared with other structures; Escherichia coli [Cabo-Bilbao 2006]
- electron cryo-microscopy study. Enzyme shows symmetric open and closed forms and an asymmetric form resembling a flattened GroEL-GroES bullet complex. The closed rings of the Sulfolobus chaperonin correspond to nucleotide-bound, and the open rings to nucleotide-free forms; Saccharolobus shibatae [Schoehn 2000]
- electron microscopy and circular dichroism study reveal two distinct conformational states that are part of chaperonin functional cycle. The closed archaeosome complex binds ATP and forms an open complex. Upon ATP hydrolysis, the open complex dissociates into subunits. Free subunits reassemble into a two-ring structure; Saccharolobus shibatae [Quaite-Randall 1995]
- electron microscopy image shows a ninefold symmetrical complex about 17.5 nm in height and 16 nm in diameter, with a central cavity of 4.5 nm; Saccharolobus solfataricus [Knapp 1994]
- frozen-hydrated GroEL complexes, 30A resolution, 7fold symmetry, two interring contacts per subunit, ATP turnover causes allosteric switching between the rings by altering the interring contacts; Escherichia coli [Roseman 1996]
- hanging drop vapor diffusion method by using a reservoir solution containing 100 mM HEPES (pH 7.5), 25% (wt/vol) polyethylene glycol 3350, and 10% (vol/vol) n-propanol, 3.2 A resolution; Mycobacterium tuberculosis [Qamra 2004]
- hanging-drop, 5-10 mg/ml protein in 20 mM 4-morpholinepropanesulfonic acid, pH 7, 40 mM MgCl2 and 10% 2-propanol, 15-25% 2-propanol in reservoir, rhomboidal crystals appear overnight; Thermoanaerobacter brockii [Truscott 1994]
- sitting drop vapor diffusion method, using 8% (w/v) PEG 6000, 0.15 M NaCl, and 0.1 M Tris-HCl pH 8.0, at 18°C; Chlamydomonas reinhardtii [Zhang 2016]
- sitting drop vapor diffusion method, using either 5% (w/v) PEG-4000, 0.2 M Na-acetate and 0.1 M Na3-citrate pH 5.5 or 8% (w/v) PEG-6000, 0.15 M NaCl and 0.1 M Tris-HCl pH 8.0; Pseudomonas phage EL [Bracher 2020]
- sitting-drop vapour-diffusion method. The well solution contains 100 mM Na-Hepes (pH 7.5), 20% (w/v) PEG 4000, 200 mM (NH4)2SO4. Concentration of protein in a drop, after mixing with an equal volume of precipitant solution, is 1520 mg/ml. Crystals appears after one week at 18°C; Escherichia coli [Bartolucci 2005]
- two-dimensional crystals with p312 symmetry. Protein forms complexes of two stacked nine-subunit rings with threefold symmetry; Saccharolobus solfataricus [Ellis 1998]
- visualization of enzyme by transmission electron microscopy shows a ring complex, with a diameter of the ring of 16.7 nm, and a dark cavity of 5 nm diameter present when viewed from the top; Sulfurisphaera tokodaii [Nakamura 1997]

Cloning:
- cloning of cDNA; Ochlerotatus triseriatus [Blitvich 2001]
- cloning of GroEL wild-type and mutants in Escherichia coli strain DH5alpha, recombinant expression in Escherichia coli strain BL21(DE3), co-expression with cofactor GroES; Escherichia coli [Haldar 2015]
- expressed in Escherichia coli; Thermococcus kodakarensis [Izumi 1999]
- expressed in Escherichia coli BL21(DE3) and LG6 cells; Mycobacterium tuberculosis [Chilukoti 2016]
- expressed in Escherichia coli BL21(DE3) cells; Pseudomonas phage OBP, Pseudomonas phage EL, Chlamydia trachomatis, Carboxydothermus hydrogenoformans, Escherichia coli, Homo sapiens [Semenyuk 2016, Semenyuk 2015, Illingworth 2017, An 2016, Wang 2018, Puri 2019, Bracher 2020, Wang 2019]
- expressed in Escherichia coli BL21(DE3) Codon Plus-RIL cells; Thermoplasma acidophilum [Shoemark 2018]
- expressed in Escherichia coli BL21(DE3) Gold cells; Chlamydomonas reinhardtii [Zhang 2016]
- expressed in Escherichia coli Rosetta (DE3) pLysS cells; Methanococcus maripaludis [Ogawa 2018]
- expressed in Escherichia coli Rosetta cells; Arabidopsis thaliana [Vitlin Gruber 2018]
- expressed in Escherichia coli, alpha and beta subunits; Sulfolobus sp. [Yoshida 1998]
- expression Escherichia coli; Thermococcus sp., Amoeba proteus [Yoshida 2002, Jung 2001]
- expression in Escherichia coli; Escherichia coli, Rhizobium leguminosarum, Methanococcus maripaludis, Mycobacterium tuberculosis, Wolbachia endosymbiont of Dirofilaria immitis, Saccharolobus shibatae, Pyrococcus furiosus, Thermoplasma acidophilum [George 2004, Kusmierczyk 2003a, Inobe 2001, Qamra 2004, Bazzocchi 2004, Koeck 1998, Luo 2009, Noi 2009]
- expression in Escherichia coli BL21; Thermoplasma acidophilum, Thermococcus sp., Escherichia coli [Hirai 2008, Kanzaki 2008, Li 2009]
- expression in Escherichia coli Escherichia coli; Escherichia coli [Hosono 2008]
- full-length u45 mutant and wild-type hsp90a are amplified by RT-PCR, cloned into the the TOPO vector and subcloned by PCR into pCS2myc+; Danio rerio [Hawkins 2008]
- full-length wild-type E. coli GroEL is expressed in Escherichia coli strain W3110 bearing a multicopy of the noninducible pOF39 plasmid; Escherichia coli [Bartolucci 2005]
- gene groEL, DNA and amino acid sequence determination and analysis, recombinant expression of the His-tagged enzyme in Escherichia coli strain BL21(DE3); Mycoplasma gallisepticum [Tan 2015]
- GroEL in pTRC99a is overexpressed in Escherichia coli DH5alpha cells; Escherichia coli [Bonshtien 2007]
- GroEL mutants are constructed in a pCH vector backbone, chaperonin constructs for in vivo co-expression are prepared by inserting the fragments into the pOFXtac-SL2 vector, furthermore the vectors pCH-L16-GFP and pBAD18 are used; Escherichia coli [Tang 2008]
- into the pET24d vector for expression in Escherichia coli BL21DE3 cells; Escherichia coli [Bross 2008]
- into the pET3a vector for expression in Escherichia coli BL21DE3 cells, the pOFX HSP60wt-HSP10wt plasmid is used for establishing a bacterial in vivo system; Homo sapiens [Bross 2008]
- mutant enzyme E350G is expressed in Escherichia coli BL21(DE3) RIL cells and in Thermococcus kodakarensis strain DA4; Thermococcus kodakarensis [Gao 2015]
- recombinant expression of chaperonin GroEL in Escherichia coli cells bearing the multicopy plasmid pGroESL; Escherichia coli [Melkani 2012]
- the amplified structural gene is expressed in Escherichia coli BLR DE3 using vector pET23a+; Pyrococcus furiosus, Thermoplasma acidophilum, Methanocaldococcus jannaschii, Pyrococcus horikoshii [Hongo 2006]
- the chaperonin subunit is expressed in Escherichia coli strain BL21DE3 cells using the expression plasmid pK1Ebeta; Thermococcus sp. [Yoshida 2007]
- the chaperonin subunits are expressed in Escherichia coli strain BL21DE3 cells using the expression plasmid pK1Ealpha and pK1Ealpha2 for the alpha-subunit mutant and the wild-type alpha-subunit; Thermococcus sp. [Yoshida 2007]
- the N-cpn20 and C-cpn20 homologs of mature wild type cpn20 are cloned individually into the pGEM T-easy vector, the constructs are further cloned into pET22b+; Escherichia coli [Bonshtien 2007]
- the Pyrococcus furiosus chaperonin gene is amplified by PCR from genomic DNA, cloned into pET21, and expressed in Escherichia coli BL21-Codonplus DE3-RIL cells; Pyrococcus furiosus [Chen 2007]
- wild type and mutant D490C enzymes are expressed in Escherichia coli XL1-Blue cells; Escherichia coli [Yamamoto 2016]

Purification:
- 70°C, 30 min, hydrophobic chromatography, partially purified alpha and beta subunits; Sulfolobus sp. [Yoshida 1998]
- affinity purification reveals the association of WD40 protein constitutive photomorphogenic 1 with the hetero-oligomeric TCP-1 chaperonin complex in mammalian cells; Homo sapiens [Yi 2006]
- ammonium sulfate precipitation; Escherichia coli [Molugu 2015]
- ammonium sulfate precipitation and Q Sepharose column chromatography; Mycobacterium tuberculosis [Chilukoti 2016]
- anion exchange column chromatography and gel filtration; Homo sapiens [Wang 2019]
- ATP-agarose; Acetivibrio thermocellus [Cross 1996]
- C6 adsorbent, Q Sepharose, 95-98% purity; Thermoanaerobacter brockii [Truscott 1994]
- calmodulin Sepharose column chromatography and Superose 6 gel filtration; Saccharomyces cerevisiae [Korobko 2016]
- chaperonin complexes; Thermococcus sp. JCM 11816, Thermococcus sp. [Sahlan 2009]
- gel filtration; Thermus thermophilus [Taguchi H.; Konishi 1991]
- GroEL is purified from lysates of Escherichia coli bearing the multicopy plasmid pGroESL; Escherichia coli [Melkani 2008]
- HiTrap Q Sepharose column chromatography; Escherichia coli [Wang 2018]
- Mono Q HR, ATP-agarose; Pisum sativum [Viitanen 1995]
- MonoQ column chromatography and Superdex 200 gel filtration; Thermococcus kodakarensis [Gao 2015]
- more than 95% pure after SDS-PAGE; Escherichia coli [Li 2009]
- Ni-NTA agarose column chromatography; Chlamydomonas reinhardtii [Zhang 2016]
- protein is extracted by homogenisation of deyolked embryos; Danio rerio [Hawkins 2008]
- Q-Sepharose column chromatography; Pseudomonas phage OBP [Semenyuk 2016]
- Q-Sepharose column chromatography, t-Butyl HIC column chromatography, and Superdex 200 gel filtration; Carboxydothermus hydrogenoformans [An 2016]
- recombinant alpha16mer; Thermococcus sp. [Yoshida 2002]
- recombinant beta16mer; Thermococcus sp. [Yoshida 2002]
- recombinant chaperonin GroEL from Escherichia coli; Escherichia coli [Melkani 2012]
- recombinant Cpn60-1; Rhizobium leguminosarum [George 2004]
- recombinant Cpn60-2; Rhizobium leguminosarum [George 2004]
- recombinant Cpn60-3; Rhizobium leguminosarum [George 2004]
- recombinant enzyme; Wolbachia endosymbiont of Dirofilaria immitis [Bazzocchi 2004]
- recombinant GroEL; Escherichia coli [George 2004]
- recombinant GroEL wild-type and mutants from Escherichia coli strain BL21(DE3); Escherichia coli [Haldar 2015]
- recombinant GroELx; Amoeba proteus [Jung 2001]
- recombinant His-tagged enzyme from Escherichia coli strain BL21(DE3) by nickel affinity chromatography; Mycoplasma gallisepticum [Tan 2015]
- recombinant Mm-cpn, Mono Q, Superdex S-300; Methanococcus maripaludis [Kusmierczyk 2003a]
- Sephacryl S-300, Q-Sepharose; Escherichia coli [Inobe 2001]
- Sepharose anion exchange column chromatography and Superose 6 gel filtration; Glaciozyma antarctica [Yusof 2019]
- Source 30Q column chromatography, heparin Sepharose column chromatography, and Sephacryl S-400 gel filtration; Pseudomonas phage EL [Bracher 2020]
- sucrose density gradient, green A-agarose, Mono Q, Superose-6; Cereibacter sphaeroides [Terlesky K.C.; Tabita 1991]
- sucrose gradient; Bos taurus [Kafri 2003]
- Superose 6 column chromatography; Thermoplasma acidophilum [Shoemark 2018]
- the recombinant protein is purified to homogeneity by using ion-exchange and size-exclusion chromatography; Pyrococcus furiosus [Chen 2007]
- thermosomes are purified using a Resource-Q anion exchange column; Pyrococcus furiosus, Thermoplasma acidophilum, Methanocaldococcus jannaschii, Pyrococcus horikoshii [Hongo 2006]
- Toyopearl SuperQ-650 column chromatography and Superdex 200 gel filtration; Methanococcus maripaludis [Ogawa 2018]
- using cation exchange chromatography and gel filtration; Homo sapiens [Bross 2008]
- using two ion-exchange dimensions followed by gel filtration; Escherichia coli [Bonshtien 2007]

References:
[Teshima 2000] Teshima, T.; Kohda, J.; Kondo, A.; Yohda, M.; Tamura, a.; Fukuda, H. Affinity purification of fusion chaperonin Cpn60-(His)6 from thermophilic bacterium Bacillus strain MS and its use in facilitating protein refolding and preventing heat denaturation (2000), Biotechnol. Prog., 16, 442-446.
[Izumi 1999] Izumi, M.; Fujiwara, S.; Takagi, M.; Kanaya, S.; Imanaka, T. Isolation and characterization of a second subunit of molecular chaperonin from Pyrococcus kodakaraensis KOD1: analysis of an ATPase-deficient mutant enzyme (1999), Appl. Environ. Microbiol., 65, 1801-1805.
[Yoshida 1998] Yoshida, T.; Yohda, M.; Suzuki, M.; Yazaki, K.; Miura, K-I.; Endo, I. Characterization of homo-oligomeric complexes of alpha and beta chaperonin subunits from the acidothermophilic archaeon, Sulfolobus sp. strain 7 (1998), Biochem. Biophys. Res. Commun., 242, 640-647.
[Mendoza 1996] Mendoza, J.A.; Warren, T.; Dulin, P. The ATPase activity of chaperonin GroEL is highly stimulated at elevated temperatures (1996), Biochem. Biophys. Res. Commun., 229, 271-274.
[Cross 1996] Cross, S.J.; Cirulea, A.; Poomputsa, K.; Romaniec, M.P.; Freedman, R.B. Thermostable chaperonin from Clostridium thermocellum (1996), Biochem. J., 316, 615-622.
[Roseman 1996] Roseman, A.M.; Chen, S.; White, H.; Braig, K.; Saibil, H.R. The chaperonin ATPase cycle: mechanism of allosteric switching and movements of substrate-binding domains in GroEL (1996), Cell, 87, 241-251.
[Viitanen 1995] Viitanen, P.V.; Schmidt, M.; Buchner, J.; Suzuki, T.; Vierling, E.; Dickson, R.; Lorimer, G.H.; Gatenby, A.; Soll, J. Functional characterization of the higher plant chloroplast chaperonins (1995), J. Biol. Chem., 270, 18158-18164.
[Truscott 1994] Truscott, K.N.; Hoj, P.B.; Scopes, R.K. Purification and characterization of chaperonin 60 and chaperonin 10 from the anaerobic thermophile Thermoanaerobacter brockii (1994), Eur. J. Biochem., 222, 277-284.
[Taguchi H.; Konishi 1991] Taguchi H.; Konishi, J.; Ishi, N.; Yoshida, M. A chaperonin from a thermophilic bacterium, Thermus thermophilus, that controls refoldings of several thermophilic enzymes (1991), J. Biol. Chem., 266, 22411-22418.
[Terlesky K.C.; Tabita 1991] Terlesky K.C.; Tabita, F.R. Purification and characterization of the chaperonin 10 and chaperonin 60 proteins from Rhodobacter sphaeroides (1991), Biochemistry, 30, 8181-8186.
[George 2004] George, R.; Kelly, S.M.; Price, N.C.; Erbse, A.; Fisher, M.; Lund, P.A. Three GroEL homologues from Rhizobium leguminosarum have distinct in vitro properties (2004), Biochem. Biophys. Res. Commun., 324, 822-828.
[Kusmierczyk 2003a] Kusmierczyk, A.R.; Martin, J. Nucleotide-dependent protein folding in the type II chaperonin from the mesophilic archaeon Methanococcus maripaludis (2003), Biochem. J., 371, 669-673.
[Inobe 2001] Inobe, T.; Makio, T.; Takasu-Ishikawa, E.; Terada, T.P.; Kuwajima, K. Nucleotide binding to the chaperonin GroEL: non-cooperative binding of ATP analogs and ADP, and cooperative effect of ATP (2001), Biochim. Biophys. Acta, 1545, 160-173.
[Melkani 2003] Melkani, G.C.; Zardeneta, G.; Mendoza, J.A. The ATPase activity of GroEL is supported at high temperatures by divalent cations that stabilize its structure (2003), BioMetals, 16, 479-484.
[Blitvich 2001] Blitvich, B.J.; Rayms-Keller, A.; Blair, C.D.; Beaty, B.J. Complete cDNA and deduced amino acid sequence of the chaperonin containing T-complex polypeptide 1 (CCT) delta subunit from Aedes triseriatus mosquitoes (2001), DNA Seq., 12, 203-208.
[Large 2002] Large, A.T.; Kovacs, E.; Lund, P.A. Properties of the chaperonin complex from the halophilic archaeon Haloferax volcanii (2002), FEBS Lett., 532, 309-312.
[Kafri 2003] Kafri, G.; Horovitz, A. Transient kinetic analysis of ATP-induced allosteric transitions in the eukaryotic chaperonin containing TCP-1 (2003), J. Mol. Biol., 326, 981-987.
[Yoshida 2002] Yoshida, T.; Ideno, A.; Suzuki, R.; Yohda, M.; Maruyama, T. Two kinds of archaeal group II chaperonin subunits with different thermostability in Thermococcus strain KS-1 (2002), Mol. Microbiol., 44, 761-769.
[Jung 2001] Jung, G.H.; Ahn, T.I. Purification and characterization of the GroESLx chaperonins from the symbiotic X-bacteria in Amoeba proteus (2001), Protein Expr. Purif., 23, 459-467.
[Melkani 2005] Melkani, G.C.; Zardeneta, G.; Mendoza, J.A. On the chaperonin activity of GroEL at heat-shock temperature (2005), Int. J. Biochem. Cell Biol., 37, 1375-1385.
[Yi 2006] Yi, C.; Li, S.; Wang, J.; Wei, N.; Deng, X.W. Affinity purification reveals the association of WD40 protein constitutive photomorphogenic 1 with the hetero-oligomeric TCP-1 chaperonin complex in mammalian cells (2006), Int. J. Biochem. Cell Biol., 38, 1076-1083.
[Qamra 2004] Qamra, R.; Mande, S.C. Crystal structure of the 65-kilodalton heat shock protein, chaperonin 60.2, of Mycobacterium tuberculosis (2004), J. Bacteriol., 186, 8105-8113.
[Khor 2004] Khor, H.K.; Fisher, M.T.; Schoeneich, C. Potential role of methionine sulfoxide in the inactivation of the chaperone GroEL by hypochlorous acid (HOCl) and peroxynitrite(ONOO-) (2004), J. Biol. Chem., 279, 19486-19493.
[Bartolucci 2005] Bartolucci, C.; Lamba, D.; Grazulis, S.; Manakova, E.; Heumann, H. Crystal structure of wild-type chaperonin GroEL (2005), J. Mol. Biol., 354, 940-951.
[Cabo-Bilbao 2006] Cabo-Bilbao, A.; Spinelli, S.; Sot, B.; Agirre, J.; Mechaly, A.E.; Muga, A.; Guerin, D.M. Crystal structure of the temperature-sensitive and allosteric-defective chaperonin GroELE461K (2006), J. Struct. Biol., 155, 482-492.
[Bazzocchi 2004] Bazzocchi, C.; Lecchi, C.; Kramer, L.H.; Genchi, C.; Bandi, C. Sequencing of the complete gene coding for the GroEL of the Wolbachia of Dirofilaria immitis and expression and purification of the recombinant protein (2004), Parassitologia, 46, 307-310.
[Shimamura 2004] Shimamura, T.; Koike-Takeshita, A.; Yokoyama, K.; Masui, R.; Murai, N.; Yoshida, M.; Taguchi, H.; Iwata, S. Crystal structure of the native chaperonin complex from Thermus thermophilus revealed unexpected asymmetry at the cis-cavity (2004), Structure, 12, 1471-1480.
[Nakamura 1997] Nakamura, N.; Taguchi, H.; Ishii, N.; Yoshida, M.; Suzuki, M.; Endo, I.; Miura, K.; Yohda, M. Purification and molecular cloning of the group II chaperonin from the acidothermophilic archaeon, Sulfolobus sp. strain 7 (1997), Biochem. Biophys. Res. Commun., 236, 727-732.
[Valle 2001] Valle, F.; Dietler, G.; Londei, P. Single-molecule imaging by atomic force microscopy of the native chaperonin complex of the thermophilic archaeon Sulfolobus solfataricus (2001), Biochem. Biophys. Res. Commun., 288, 258-262.
[Koeck 1998] Koeck, P.J.; Kagawa, H.K.; Ellis, M.J.; Hebert, H.; Trent, J.D. Two-dimensional crystals of reconstituted beta-subunits of the chaperonin TF55 from Sulfolobus shibatae (1998), Biochim. Biophys. Acta, 1429, 40-44.
[Quaite-Randall 1995] Quaite-Randall, E.; Trent, J.D.; Josephs, R.; Joachimiak, A. Conformational cycle of the archaeosome, a TCP1-like chaperonin from Sulfolobus shibatae (1995), J. Biol. Chem., 270, 28818-28823.
[Knapp 1994] Knapp, S.; Schmidt-Krey, I.; Hebert, H.; Bergman, T.; Jörnvall, H.; Ladenstein, R. The molecular chaperonin TF55 from the thermophilic archaeon Sulfolobus solfataricus. A biochemical and structural characterization (1994), J. Mol. Biol., 242, 397-407.
[Schoehn 2000] Schoehn, G.; Quaite-Randall, E.; Jimenez, J.L.; Joachimiak, A.; Saibil, H.R. Three conformations of an archaeal chaperonin, TF55 from Sulfolobus shibatae (2000), J. Mol. Biol., 296, 813-819.
[Ellis 1998] Ellis, M.J.; Knapp, S.; Koeck, P.J.; Fakoor-Biniaz, Z.; Ladenstein, R.; Hebert, H. Two-dimensional crystallization of the chaperonin TF55 from the hyperthermophilic archaeon Sulfolobus solfataricus (1998), J. Struct. Biol., 123, 30-36.
[Melkani 2008] Melkani, G.C.; Sielaff, R.L.; Zardeneta, G.; Mendoza, J.A. Divalent cations stabilize GroEL under conditions of oxidative stress (2008), Biochem. Biophys. Res. Commun., 368, 625-630.
[Hawkins 2008] Hawkins, T.A.; Haramis, A.; Etard, C.; Prodromou, C.; Vaughan, C.K.; Ashworth, R.; Ray, S.; Behra, M.; Holder, N.; Talbot, W.S.; Pearl, L.H.; Strahle, U.; Wilson, S.W. The ATPase-dependent chaperoning activity of Hsp90a regulates thick filament formation and integration during skeletal muscle myofibrillogenesis (2008), Development, 135, 1147-1156.
[Tang 2008] Tang, Y.C.; Chang, H.C.; Chakraborty, K.; Hartl, F.U.; Hayer-Hartl, M. Essential role of the chaperonin folding compartment in vivo (2008), EMBO J., 27, 1458-1468.
[Yoshida 2007] Yoshida, T.; Iizuka, R.; Itami, K.; Yasunaga, T.; Sakuraba, H.; Ohshima, T.; Yohda, M.; Maruyama, T. Comparative analysis of the protein folding activities of two chaperonin subunits of Thermococcus strain KS-1: the effects of beryllium fluoride (2007), Extremophiles, 11, 225-235.
[Hongo 2006] Hongo, K.; Hirai, H.; Uemura, C.; Ono, S.; Tsunemi, J.; Higurashi, T.; Mizobata, T.; Kawata, Y. A novel ATP/ADP hydrolysis activity of hyperthermostable group II chaperonin in the presence of cobalt or manganese ion (2006), FEBS Lett., 580, 34-40.
[Chen 2007] Chen, H.Y.; Chu, Z.M.; Ma, Y.H.; Zhang, Y.; Yang, S.L. Expression and characterization of the chaperonin molecular machine from the hyperthermophilic archaeon Pyrococcus furiosus (2007), J. Basic Microbiol., 47, 132-137.
[Bonshtien 2007] Bonshtien, A.L.; Weiss, C.; Vitlin, A.; Niv, A.; Lorimer, G.H.; Azem, A. Significance of the N-terminal domain for the function of chloroplast cpn20 chaperonin (2007), J. Biol. Chem., 282, 4463-4469.
[Bross 2008] Bross, P.; Naundrup, S.; Hansen, J.; Nielsen, M.N.; Christensen, J.H.; Kruh?ffer, M.; Palmfeldt, J.; Corydon, T.J.; Gregersen, N.; Ang, D.; Georgopoulos, C.; Nielsen, K.L. The Hsp60-(p.V98I) mutation associated with Hereditary Spastic Paraplegia SPG13 compromises chaperonin function both in vitro and in vivo (2008), J. Biol. Chem., 283, 15694-15700.
[Hirai 2008] Hirai, H.; Noi, K.; Hongo, K.; Mizobata, T.; Kawata, Y. Functional characterization of the recombinant group II chaperonin alpha from Thermoplasma acidophilum (2008), J. Biochem., 143, 505-515.
[Kanzaki 2008] Kanzaki, T.; Iizuka, R.; Takahashi, K.; Maki, K.; Masuda, R.; Sahlan, M.; Yebenes, H.; Valpuesta, J.M.; Oka, T.; Furutani, M.; Ishii, N.; Kuwajima, K.; Yohda, M. Sequential action of ATP-dependent subunit conformational change and interaction between helical protrusions in the closure of the built-in lid of group II chaperonins (2008), J. Biol. Chem., 283, 34773-34784.
[Li 2009] Li, Y.; Gao, X.; Chen, L. GroEL Recognizes an amphipathic helix and binds to the hydrophobic side (2009), J. Biol. Chem., 284, 4324-4331.
[Hosono 2008] Hosono, K.; Ueno, T.; Taguchi, H.; Motojima, F.; Zako, T.; Yoshida, M.; Funatsu, T. Kinetic analysis of conformational changes of GroEL based on the fluorescence of tyrosine 506 (2008), Protein J., 27, 461-468.
[Luo 2009] Luo, H.; Laksanalamai, P.; Robb, F.T. An exceptionally stable group II chaperonin from the hyperthermophile Pyrococcus furiosus (2009), Arch. Biochem. Biophys., 486, 12-18.
[Noi 2009] Noi, K.; Hirai, H.; Hongo, K.; Mizobata, T.; Kawata, Y. A potentially versatile nucleotide hydrolysis activity of group II chaperonin monomers from Thermoplasma acidophilum (2009), Biochemistry, 48, 9405-9415.
[Sahlan 2009] Sahlan, M.; Kanzaki, T.; Yohda, M. Construction and characterization of the hetero-oligomer of the group II chaperonin from the hyperthermophilic archaeon, Thermococcus sp. strain KS-1 (2009), Extremophiles, 13, 437-445.
[Tan 2015] Tan, L.; Hu, M.; Yu, S.; Wang, X.; Lu, F.; Liu, F.; Qiu, X.; Song, C.; Sun, Y.; Ding, C. Characterization of the chaperonin GroEL in Mycoplasma gallisepticum (2015), Arch. Microbiol., 197, 235-244.
[Melkani 2012] Melkani, G.C.; Sielaff, R.; Zardeneta, G.; Mendoza, J.A. Interaction of oxidized chaperonin GroEL with an unfolded protein at low temperatures (2012), Biosci. Rep., 32, 299-303.
[Saibil 2013] Saibil, H.R.; Fenton, W.A.; Clare, D.K.; Horwich, A.L. Structure and allostery of the chaperonin GroEL (2013), J. Mol. Biol., 425, 1476-1487.
[Haldar 2015] Haldar, S.; Gupta, A.J.; Yan, X.; Milicic, G.; Hartl, F.U.; Hayer-Hartl, M. Chaperonin-assisted protein folding: relative population of asymmetric and symmetric GroEL:GroES complexes (2015), J. Mol. Biol., 427, 2244-2255.
[Dalton 2015] Dalton, K.M.; Frydman, J.; Pande, V.S. The dynamic conformational cycle of the group I chaperonin C-termini revealed via molecular dynamics simulation (2015), PLoS ONE, 10, e0117724.
[Semenyuk 2016] Semenyuk, P.I.; Orlov, V.N.; Sokolova, O.S.; Kurochkina, L.P. New GroEL-like chaperonin of bacteriophage OBP Pseudomonas fluorescens suppresses thermal protein aggregation in an ATP-dependent manner (2016), Biochem. J., 473, 2383-2393 .
[Semenyuk 2015] Semenyuk, P.I.; Orlov, V.N.; Kurochkina, L.P. Effect of chaperonin encoded by gene 146 on thermal aggregation of lytic proteins of bacteriophage EL Pseudomonas aeruginosa (2015), Biochemistry (Moscow), 80, 172-179 .
[Zhang 2016] Zhang, S.; Zhou, H.; Yu, F.; Bai, C.; Zhao, Q.; He, J.; Liu, C. Structural insight into the cooperation of chloroplast chaperonin subunits (2016), BMC Biol., 14, 29 .
[Shoemark 2018] Shoemark, D.K.; Sessions, R.B.; Brancaccio, A.; Bigotti, M.G. Intraring allostery controls the function and assembly of a hetero-oligomeric class II chaperonin (2018), FASEB J., 32, 2223-2234 .
[Ogawa 2018] Ogawa, N.; Yamamoto, Y.Y.; Abe, K.; Sekiguchi, H.; Sasaki, Y.C.; Ishikawa, A.; Frydman, J.; Yohda, M. Time-resolved measurement of the ATP-dependent motion of the group II chaperonin by diffracted electron tracking (2018), Int. J. Mol. Sci., 19, E950 .
[Gao 2015] Gao, L.; Imanaka, T.; Fujiwara, S. A mutant chaperonin that is functional at lower temperatures enables hyperthermophilic archaea to grow under cold-stress conditions (2015), J. Bacteriol., 197, 2642-2652 .
[Chilukoti 2016] Chilukoti, N.; Kumar, C.M.; Mande, S.C. GroEL2 of Mycobacterium tuberculosis Reveals the Importance of Structural Pliability in Chaperonin Function (2016), J. Bacteriol., 198, 486-497 .
[Illingworth 2017] Illingworth, M.; Hooppaw, A.J.; Ruan, L.; Fisher, D.J.; Chen, L. Biochemical and genetic analysis of the Chlamydia GroEL chaperonins (2017), J. Bacteriol., 199, e00844-16 .
[Molugu 2015] Molugu, S.K.; Li, J.; Bernal, R.A. Separation of E. coli chaperonin groEL from beta-galactosidase without denaturation (2015), J. Chromatogr. B Analyt. Technol. Biomed. Life Sci., 1007, 93-99 .
[An 2016] An, Y.J.; Rowland, S.E.; Robb, F.T.; Cha, S.S. Purification, crystallization, and preliminary X-ray crystallographic analysis of the group III chaperonin from Carboxydothermus hydrogenoformans (2016), J. Microbiol., 54, 440-444 .
[Yamamoto 2016] Yamamoto, D.; Ando, T. Chaperonin GroEL-GroES functions as both alternating and non-alternating engines (2016), J. Mol. Biol., 428, 3090-3101 .
[Korobko 2016] Korobko, I.; Nadler-Holly, M.; Horovitz, A. Transient kinetic analysis of ATP hydrolysis by the CCT/TRiC chaperonin (2016), J. Mol. Biol., 428, 4520-4527 .
[Wang 2018] Wang, X.; Chen, H.; Lu, X.; Chi, H.; Li, S.; Huang, F. Probing the interaction mechanisms between transmembrane peptides and the chaperonin GroEL with fluorescence anisotropy (2018), Spectrochim. Acta A.Mol. Biomol. Spectrosc., 194, 1-7 .
[Yusof 2019] Yusof, N.A.; Kamaruddin, S.; Abu Bakar, F.D.; Mahadi, N.M.; Abdul Murad, A.M. Structural and functional insights into TRiC chaperonin from a psychrophilic yeast, Glaciozyma antarctica (2019), Cell Stress Chaperones, 24, 351-368 .
[Vitlin Gruber 2018] Vitlin Gruber, A.; Vugman, M.; Azem, A.; Weiss, C.E. Reconstitution of pure chaperonin hetero-oligomer preparations in vitro by temperature modulation (2018), Front. Mol. Biosci., 5, 5-5.
[Puri 2019] Puri, S.; Chaudhuri, T.K. Improvement of structural stability and functional efficiency of chaperonin GroEL mediated by mixed salt (2019), Int. J. Biol. Macromol., 129, 792-798.
[Bracher 2020] Bracher, A.; Paul, S.S.; Wang, H.; Wischnewski, N.; Hartl, F.U.; Hayer-Hartl, M. Structure and conformational cycle of a bacteriophage-encoded chaperonin (2020), PLoS ONE, 15, e0230090.
[Wang 2019] Wang, J.; Enriquez, A.S.; Li, J.; Rodriguez, A.; Holguin, B.; Von Salzen, D.; Bhatt, J.M.; Bernal, R.A. MitCHAP-60 and hereditary spastic paraplegia SPG-13 arise from an inactive hsp60 chaperonin that fails to fold the ATP synthase beta-subunit (2019), Sci. Rep., 9, 12300.